N,N-Dihydroxy-L-tryptophan <=> Indole-3-acetaldehyde oxime + CO2 + H2O
KEGG reaction R09585

Equation:
N,N-Dihydroxy-L-tryptophan <=> Indole-3-acetaldehyde oxime + CO2 + H2O

Compounds:
* H2O (C00001, H2O)
* CO2 (C00011, CO2)
* Indole-3-acetaldehyde oxime (C02937, C10H10N2O)
* N,N-Dihydroxy-L-tryptophan (C19717, C11H12N2O4)

Substrate-product pairs:
* Indole-3-acetaldehyde oxime / N,N-Dihydroxy-L-tryptophan (RC01936)

Enzymes:
* tryptophan N-monooxygenase (EC 1.14.14.156)

Comment:
* the last step of three-step reaction (see R08160, R09583+R09584+R09585)

Cross-references:
* RHEA: 25016
